Signaling by juxtamembrane domain KIT mutants

Organism: Homo sapiens
Source: Reactome R-HSA-9669935

Parent pathway: Signaling by KIT in disease

Mutations in the juxtamembrane region of KIT, encoded by exon 11, are especially prevalent as initiating events in gastrointestinal stromal tumors (GIST), but are also found at lower frequency in other cancers such as AML and melanoma (reviewed in Antonescu, 2006; Roskoski, 2018). Mutations in this region of KIT are believed to disrupt an auto-inhibitory function, leading to constitutive enzyme activation (Ma et al, 1999; Chan et al, 2003; Mol et al, 2004; reviewed in Roskoski, 2018). Unlike kinase domain mutants, juxtamembrane domain KIT mutants still undergo dimerization, although in a ligand-independent manner (Hirota et al, 1998; Furitsu et al, 1993; reviewed in Lennartsson and Roonstrand, 2012).
Evidence (PubMed): 9438854, 17193819, 7691885, 10224103, 23073628, 29704617, 15123710, 12697809

Steps in order:

1. Ligand-independent dimerization of KIT juxtamembrane domain mutants
Mutations of exon 11 of KIT are common initiating events in the onset of gastrointestinal stromal tumors (GIST), and also occur at lower frequency in other cancers (reviewed in Lasota and Miettinen, 2006; Roskoski, 2018). Mutations in exon 11 disrupt the juxtamembrane region of the protein that plays an autoinhibitory role by inserting into the kinase site, disrupting the activated structure (Ma et al, 1999; Chan et al, 2003; Mol et al, 2004; reviewed by Roskoski, 2018; Yuzawa et al, 2007). Mutations in exon 11 include point mutations as well as small deletions, insertions and indels, and result in proteins that can dimerize in a ligand-independent fashion, resulting in constitutive activation of the protein (Tsujimura et al, 1994; Kitayama et al, 1995; Hirota et al, 1998; Furitsu et al, 1993).
Inputs: 2 juxtamembrane domain KIT mutants
Outputs: juxtamembrane domain KIT mutant dimers
Takes place in: plasma membrane
Where:
  juxtamembrane domain KIT mutants = any of c-KIT {Deletion of residues 559 to 560}, c-KIT {L-lysine 550 mutated, Deletion of residues 551 to 555}, c-KIT {Deletion of residues 550 to 558}, c-KIT {Deletion of residues 551 to 555}, c-KIT {L-valine 559 mutated}, c-KIT {L-valine 560 mutated}, c-KIT {L-leucine 576 mutated}, c-KIT {Deletion of residues 560 to 576}, c-KIT {Deletion of residues 557 to 558}, c-KIT {L-tryptophan 557 mutated}
  juxtamembrane domain KIT mutant dimers = any of KIT K550I P551_V555del dimer, KIT K550_K558del dimer, KIT L576P dimer, KIT P551_V555del dimer, KIT V559D dimer, KIT V559_V560del dimer, KIT V560G dimer, KIT V560_L576del dimer, KIT W557_K558del dimer, KIT V559A dimer, KIT V559G dimer, KIT V559I dimer, KIT V560D dimer, KIT V560E dimer, KIT W557G dimer, KIT W557R dimer
  KIT K550I P551_V555del dimer = complex of 2 c-KIT {L-lysine 550 mutated, Deletion of residues 551 to 555}
  KIT K550_K558del dimer = complex of 2 c-KIT {Deletion of residues 550 to 558}
  KIT L576P dimer = complex of 2 c-KIT {L-leucine 576 mutated}
  KIT P551_V555del dimer = complex of 2 c-KIT {Deletion of residues 551 to 555}
  KIT V559D dimer = complex of 2 c-KIT {L-valine 559 mutated}
  KIT V559_V560del dimer = complex of 2 c-KIT {Deletion of residues 559 to 560}
  KIT V560G dimer = complex of 2 c-KIT {L-valine 560 mutated}
  KIT V560_L576del dimer = complex of 2 c-KIT {Deletion of residues 560 to 576}
  KIT W557_K558del dimer = complex of 2 c-KIT {Deletion of residues 557 to 558}
  KIT V559A dimer = complex of 2 c-KIT {L-valine 559 mutated}
  KIT V559G dimer = complex of 2 c-KIT {L-valine 559 mutated}
  KIT V559I dimer = complex of 2 c-KIT {L-valine 559 mutated}
  KIT V560D dimer = complex of 2 c-KIT {L-valine 560 mutated}
  KIT V560E dimer = complex of 2 c-KIT {L-valine 560 mutated}
  KIT W557G dimer = complex of 2 c-KIT {L-tryptophan 557 mutated}
  KIT W557R dimer = complex of 2 c-KIT {L-tryptophan 557 mutated}
Evidence (PubMed): 7513208, 7691885, 17193822, 10224103, 17662946, 29704617, 15123710, 12697809, 7530509
Next: step 2

2. Phosphorylation of juxtamembrane domain KIT mutants
Juxtamembrane mutations in KIT lead to constitutive, ligand-independent autophosphorylation of receptor, activating downstream signaling (Hirota et al, 1998; Kitayama et al, 1995; Tsujimura et al, 1994; Furitsu et al, 1993; reviewed in Roskoski, 2018).
Inputs: 14 ATP [cytosol] + juxtamembrane domain KIT mutant dimers [plasma membrane]
Outputs: 14 ADP [cytosol] + p7Y-juxtamembrane domain KIT mutant dimers [plasma membrane]
Catalyst: juxtamembrane domain KIT mutant dimers [plasma membrane], protein tyrosine kinase activity (active unit: juxtamembrane domain KIT mutant dimers) (EC 2.7.10.2)
Where:
  p7Y-juxtamembrane domain KIT mutant dimers = any of p7Y-KIT K550I P551_V555del dimer, p7Y-KIT K550_K558del dimer, p7Y-KIT L576P dimer, p7Y-KIT P551_V555del dimer, p7Y-KIT V559D dimer, p7Y-KIT V559_V560del dimer, p7Y-KIT V560G dimer, p7Y-KIT W557_K558del dimer, p5Y-KIT V560_L576del dimer, p7Y-KIT V559A dimer, p7Y-KIT V559G dimer, p7Y-KIT V559I dimer, p7Y-KIT V560D dimer, p7Y-KIT V560E dimer, p7Y-KIT W557G dimer, p7Y-KIT W557R dimer
  p7Y-KIT K550I P551_V555del dimer = complex of 2 c-KIT {L-lysine 550 mutated, Deletion of residues 551 to 555, O4'-phospho-L-tyrosine at 568, O4'-phospho-L-tyrosine at 570, O4'-phospho-L-tyrosine at 703, O4'-phospho-L-tyrosine at 721, O4'-phospho-L-tyrosine at 730, O4'-phospho-L-tyrosine at 823, O4'-phospho-L-tyrosine at 936}
  p7Y-KIT K550_K558del dimer = complex of 2 c-KIT {Deletion of residues 550 to 558, O4'-phospho-L-tyrosine at 568, O4'-phospho-L-tyrosine at 570, O4'-phospho-L-tyrosine at 703, O4'-phospho-L-tyrosine at 721, O4'-phospho-L-tyrosine at 730, O4'-phospho-L-tyrosine at 823, O4'-phospho-L-tyrosine at 936}
  p7Y-KIT L576P dimer = complex of 2 c-KIT {L-leucine 576 mutated, O4'-phospho-L-tyrosine at 568, O4'-phospho-L-tyrosine at 570, O4'-phospho-L-tyrosine at 703, O4'-phospho-L-tyrosine at 721, O4'-phospho-L-tyrosine at 730, O4'-phospho-L-tyrosine at 823, O4'-phospho-L-tyrosine at 936}
  p7Y-KIT P551_V555del dimer = complex of 2 c-KIT {Deletion of residues 551 to 555, O4'-phospho-L-tyrosine at 568, O4'-phospho-L-tyrosine at 570, O4'-phospho-L-tyrosine at 703, O4'-phospho-L-tyrosine at 721, O4'-phospho-L-tyrosine at 730, O4'-phospho-L-tyrosine at 823, O4'-phospho-L-tyrosine at 936}
  p7Y-KIT V559D dimer = complex of 2 c-KIT {L-valine 559 mutated, O4'-phospho-L-tyrosine at 568, O4'-phospho-L-tyrosine at 570, O4'-phospho-L-tyrosine at 703, O4'-phospho-L-tyrosine at 721, O4'-phospho-L-tyrosine at 730, O4'-phospho-L-tyrosine at 823, O4'-phospho-L-tyrosine at 936}
  p7Y-KIT V559_V560del dimer = complex of 2 c-KIT {Deletion of residues 559 to 560, O4'-phospho-L-tyrosine at 568, O4'-phospho-L-tyrosine at 570, O4'-phospho-L-tyrosine at 703, O4'-phospho-L-tyrosine at 721, O4'-phospho-L-tyrosine at 730, O4'-phospho-L-tyrosine at 823, O4'-phospho-L-tyrosine at 936}
  p7Y-KIT V560G dimer = complex of 2 c-KIT {L-valine 560 mutated, O4'-phospho-L-tyrosine at 568, O4'-phospho-L-tyrosine at 570, O4'-phospho-L-tyrosine at 703, O4'-phospho-L-tyrosine at 721, O4'-phospho-L-tyrosine at 730, O4'-phospho-L-tyrosine at 823, O4'-phospho-L-tyrosine at 936}
  p7Y-KIT W557_K558del dimer = complex of 2 c-KIT {Deletion of residues 557 to 558, O4'-phospho-L-tyrosine at 568, O4'-phospho-L-tyrosine at 570, O4'-phospho-L-tyrosine at 703, O4'-phospho-L-tyrosine at 721, O4'-phospho-L-tyrosine at 730, O4'-phospho-L-tyrosine at 823, O4'-phospho-L-tyrosine at 936}
  p5Y-KIT V560_L576del dimer = complex of 2 c-KIT {Deletion of residues 560 to 576, O4'-phospho-L-tyrosine at 703, O4'-phospho-L-tyrosine at 721, O4'-phospho-L-tyrosine at 730, O4'-phospho-L-tyrosine at 823, O4'-phospho-L-tyrosine at 936}
  p7Y-KIT V559A dimer = complex of 2 c-KIT {L-valine 559 mutated, O4'-phospho-L-tyrosine at 568, O4'-phospho-L-tyrosine at 570, O4'-phospho-L-tyrosine at 703, O4'-phospho-L-tyrosine at 721, O4'-phospho-L-tyrosine at 730, O4'-phospho-L-tyrosine at 823, O4'-phospho-L-tyrosine at 936}
  p7Y-KIT V559G dimer = complex of 2 c-KIT {L-valine 559 mutated, O4'-phospho-L-tyrosine at 568, O4'-phospho-L-tyrosine at 570, O4'-phospho-L-tyrosine at 703, O4'-phospho-L-tyrosine at 721, O4'-phospho-L-tyrosine at 730, O4'-phospho-L-tyrosine at 823, O4'-phospho-L-tyrosine at 936}
  p7Y-KIT V559I dimer = complex of 2 c-KIT {L-valine 559 mutated, O4'-phospho-L-tyrosine at 568, O4'-phospho-L-tyrosine at 570, O4'-phospho-L-tyrosine at 703, O4'-phospho-L-tyrosine at 721, O4'-phospho-L-tyrosine at 730, O4'-phospho-L-tyrosine at 823, O4'-phospho-L-tyrosine at 936}
  p7Y-KIT V560D dimer = complex of 2 c-KIT {L-valine 560 mutated, O4'-phospho-L-tyrosine at 568, O4'-phospho-L-tyrosine at 570, O4'-phospho-L-tyrosine at 703, O4'-phospho-L-tyrosine at 721, O4'-phospho-L-tyrosine at 730, O4'-phospho-L-tyrosine at 823, O4'-phospho-L-tyrosine at 936}
  p7Y-KIT V560E dimer = complex of 2 c-KIT {L-valine 560 mutated, O4'-phospho-L-tyrosine at 568, O4'-phospho-L-tyrosine at 570, O4'-phospho-L-tyrosine at 703, O4'-phospho-L-tyrosine at 721, O4'-phospho-L-tyrosine at 730, O4'-phospho-L-tyrosine at 823, O4'-phospho-L-tyrosine at 936}
  p7Y-KIT W557G dimer = complex of 2 c-KIT {L-tryptophan 557 mutated, O4'-phospho-L-tyrosine at 568, O4'-phospho-L-tyrosine at 570, O4'-phospho-L-tyrosine at 703, O4'-phospho-L-tyrosine at 721, O4'-phospho-L-tyrosine at 730, O4'-phospho-L-tyrosine at 823, O4'-phospho-L-tyrosine at 936}
  p7Y-KIT W557R dimer = complex of 2 c-KIT {L-tryptophan 557 mutated, O4'-phospho-L-tyrosine at 568, O4'-phospho-L-tyrosine at 570, O4'-phospho-L-tyrosine at 703, O4'-phospho-L-tyrosine at 721, O4'-phospho-L-tyrosine at 730, O4'-phospho-L-tyrosine at 823, O4'-phospho-L-tyrosine at 936}
Evidence (PubMed): 9438854, 7513208, 7691885, 29704617, 7530509
Leads on, in another pathway, to: KIT mutants bind SFKs (in Signaling by phosphorylated juxtamembrane, extracellular and kinase domain KIT mutants); Phosphorylated KIT mutants bind PI3K (in Signaling by phosphorylated juxtamembrane, extracellular and kinase domain KIT mutants); KIT mutants bind GRB2-SOS (in Signaling by phosphorylated juxtamembrane, extracellular and kinase domain KIT mutants)

Genes (1): KIT